Pruritic signaling pathways
Pruritus: Progress toward Pathogenesis and Treatment. Jing Song, et al. Biomed Res Int. 2018;2018:9625936. PMC5925168, F2

Schematic illustration of pruritic signaling pathways. According to different responses to histamine, two signal pathways of itching are covered, namely, histamine-dependent (histaminergic) signaling pathway and histamine-independent (nonhistaminergic) signaling pathway. In the histaminergic pathway, histamine promotes PLCβ3 and PLC activation by binding to their specific receptors, particularly H1 receptor and H4 receptor. These further induce the activation of downstream target TRPV1. Then, itch signals are transferred to the central nervous system via CMi, which finally lead to itchy sensation. On the other side, many pruritogens exist in the nonhistaminergic pathway, such as cowhage, CQ, BAM8-22, SLIGRL, and β-Alanine. Cowhage initially stimulates PAR2, which in turn sensitize PLC. Then the downstream targets including TRPV1 and TRPA1 are activated. Ultimately, itch signals are transferred to the central nervous system via CMHs and itch sensation is produced. At the same time, Mrgprs are linked and activated by CQ, SLIGRL, BAM8-22, and β-Alanine, further coupled to Gβγ or PLC or other; then they promote TRPA1/ TRPV1 activation and Mrgpr-positive neurons detect itch signals; via afferent fibers (CMHs), these signals are sent to the spinal cord and are regulated by GRP-GRPR and BNP-NPRA systems; finally itching sensation is present. PLCβ3, phospholipase Cβ3; TRPV1, transient receptor potential cation channel V1; TRPA1, transient receptor potential cation channel A1; CMi, mechanically insensitive C-fibers; PAR2, protease-activated receptor; CMHs, mechanically sensitive C-type fibers; BAM8-22, bovine adrenal medulla 8-22 peptide; Mrgprs, Mas-related G protein-coupled receptors; GRP, gastrin-releasing peptide; GRPR, gastrin-releasing peptide receptor; BNP, B-type natriuretic peptide; NPRA, natriuretic peptide receptor A.

Text mining of the figure suggests these Homo sapiens genes: MRGPRD, PLCB3, TRPV1, TRPA1, ITCH
